Enzyme: MKNK2
Organism: Homo sapiens
Modification: phosphorylation
Protein name: MAP kinase-interacting serine/threonine-protein kinase 2

Substrates and sites (the sources may list a subunit or partner of the modifying enzyme):
ADRB2: Ser355 [PhosphoSite, phosphoELM]; Ser356 [PhosphoSite, phosphoELM]
CCR5: Ser336 [HPRD, PhosphoSite, phosphoELM]; Ser337 [HPRD, PhosphoSite, phosphoELM]; Ser342 [HPRD, PhosphoSite, phosphoELM]; Ser349 [HPRD, PhosphoSite, phosphoELM]
CHRM2: Ser232 [PhosphoSite, phosphoELM]; Ser234 [PhosphoSite, phosphoELM]; Ser250 [PhosphoSite, phosphoELM]; Ser251 [PhosphoSite, phosphoELM]; Thr271 [PhosphoSite, phosphoELM]; Ser282 [PhosphoSite, phosphoELM]; Ser283 [PhosphoSite, phosphoELM]; Ser286 [PhosphoSite, phosphoELM]; Thr287 [PhosphoSite, phosphoELM]; Ser288 [PhosphoSite, phosphoELM]; Ser290 [PhosphoSite, phosphoELM]; Ser294 [PhosphoSite, phosphoELM]; Thr302 [PhosphoSite, phosphoELM]; Thr307 [PhosphoSite, phosphoELM]; Ser309 [PhosphoSite, phosphoELM]; Thr310 [PhosphoSite, phosphoELM]; Ser311 [PhosphoSite, phosphoELM]
EIF4E: Ser209 [HPRD, KEA, PhosphoNetworks, PhosphoSite, REACH, RLIMS-P, SIGNOR, Sparser, dbPTM, phosphoELM; PMID 12897141, 9155017, 11463832, 11723111, 7782323, 8662663, 95301551, 9878069, 11154262, 15851026, 16540463, 17724079, 20374746, 20722422, 21734645, 21949767, 22392765, 23550651, 24504069, 25193863, 25403230, 26097864, 26268528, 27050281, 7665584]; Ser240 [HPRD, PhosphoSite, phosphoELM]
HNRNPA1: Ser192 [dbPTM; PMID 16111636]; Ser362 [dbPTM; PMID 16111636, 19413330]; Ser363 [dbPTM; PMID 16111636, 19413330]; Ser364 [dbPTM; PMID 16111636, 19413330]
MC4R: Thr312 [HPRD, PhosphoSite, phosphoELM]; Ser329 [HPRD, PhosphoSite, phosphoELM]; Ser330 [HPRD, PhosphoSite, phosphoELM]
PLEC: Ser4642 [PhosphoSite, REACH; PMID 23843618]
SFPQ: Ser8 [PhosphoSite, REACH, dbPTM; PMID 27084935, 17965020]; Ser283 [HPRD, PhosphoSite, REACH, dbPTM, phosphoELM; PMID 27084935, 17965020, 18669648]
SPRY2: Ser112 [PhosphoSite]; Ser121 [PhosphoSite]